1-Methyl-3-isobutylxanthine (part 22 of 34)
Homo sapiens, Comparative Toxicogenomics Database, MeSH D015056

- [INS protein co-treated with Dexamethasone co-treated with 1-Methyl-3-isobutylxanthine co-treated with Indomethacin co-treated with bisphenol F] results in decreased expression of PPP3CA mRNA (PMID 28628672)
- [INS protein co-treated with Dexamethasone co-treated with 1-Methyl-3-isobutylxanthine co-treated with Indomethacin co-treated with bisphenol F] results in decreased expression of PRDM4 mRNA (PMID 28628672)
- [INS protein co-treated with Dexamethasone co-treated with 1-Methyl-3-isobutylxanthine co-treated with Indomethacin co-treated with bisphenol F] results in decreased expression of PRDX2 mRNA (PMID 28628672)
- [INS protein co-treated with Dexamethasone co-treated with 1-Methyl-3-isobutylxanthine co-treated with Indomethacin co-treated with bisphenol F] results in decreased expression of PRDX3 mRNA (PMID 28628672)
- [INS protein co-treated with Dexamethasone co-treated with 1-Methyl-3-isobutylxanthine co-treated with Indomethacin co-treated with bisphenol F] results in decreased expression of PRKAG1 mRNA (PMID 28628672)
- [INS protein co-treated with Dexamethasone co-treated with 1-Methyl-3-isobutylxanthine co-treated with Indomethacin co-treated with bisphenol F] results in decreased expression of PRKDC mRNA (PMID 28628672)
- [INS protein co-treated with Dexamethasone co-treated with 1-Methyl-3-isobutylxanthine co-treated with Indomethacin co-treated with bisphenol F] results in decreased expression of PRMT1 mRNA (PMID 28628672)
- [INS protein co-treated with Dexamethasone co-treated with 1-Methyl-3-isobutylxanthine co-treated with Indomethacin co-treated with bisphenol F] results in decreased expression of PRMT2 mRNA (PMID 28628672)
- [INS protein co-treated with Dexamethasone co-treated with 1-Methyl-3-isobutylxanthine co-treated with Indomethacin co-treated with bisphenol F] results in decreased expression of PRMT3 mRNA (PMID 28628672)
- [INS protein co-treated with Dexamethasone co-treated with 1-Methyl-3-isobutylxanthine co-treated with Indomethacin co-treated with bisphenol F] results in decreased expression of PRPF8 mRNA (PMID 28628672)
- [INS protein co-treated with Dexamethasone co-treated with 1-Methyl-3-isobutylxanthine co-treated with Indomethacin co-treated with bisphenol F] results in decreased expression of PRPSAP1 mRNA (PMID 28628672)
- [INS protein co-treated with Dexamethasone co-treated with 1-Methyl-3-isobutylxanthine co-treated with Indomethacin co-treated with bisphenol F] results in decreased expression of PRPSAP2 mRNA (PMID 28628672)
- [INS protein co-treated with Dexamethasone co-treated with 1-Methyl-3-isobutylxanthine co-treated with Indomethacin co-treated with bisphenol F] results in decreased expression of PRRC1 mRNA (PMID 28628672)
- [INS protein co-treated with Dexamethasone co-treated with 1-Methyl-3-isobutylxanthine co-treated with Indomethacin co-treated with bisphenol F] results in decreased expression of PRRC2B mRNA (PMID 28628672)
- [INS protein co-treated with Dexamethasone co-treated with 1-Methyl-3-isobutylxanthine co-treated with Indomethacin co-treated with bisphenol F] results in decreased expression of PRRC2C mRNA (PMID 28628672)
- [INS protein co-treated with Dexamethasone co-treated with 1-Methyl-3-isobutylxanthine co-treated with Indomethacin co-treated with bisphenol F] results in decreased expression of PRRG3 mRNA (PMID 28628672)
- [INS protein co-treated with Dexamethasone co-treated with 1-Methyl-3-isobutylxanthine co-treated with Indomethacin co-treated with bisphenol F] results in decreased expression of PRSS12 mRNA (PMID 28628672)
- [INS protein co-treated with Dexamethasone co-treated with 1-Methyl-3-isobutylxanthine co-treated with Indomethacin co-treated with bisphenol F] results in decreased expression of PTPN14 mRNA (PMID 28628672)
- [INS protein co-treated with Dexamethasone co-treated with 1-Methyl-3-isobutylxanthine co-treated with Indomethacin co-treated with bisphenol F] results in decreased expression of PTPRF mRNA (PMID 28628672)
- [INS protein co-treated with Dexamethasone co-treated with 1-Methyl-3-isobutylxanthine co-treated with Indomethacin co-treated with bisphenol F] results in decreased expression of PUS7 mRNA (PMID 28628672)
- [INS protein co-treated with Dexamethasone co-treated with 1-Methyl-3-isobutylxanthine co-treated with Indomethacin co-treated with bisphenol F] results in decreased expression of PWWP2A mRNA (PMID 28628672)
- [INS protein co-treated with Dexamethasone co-treated with 1-Methyl-3-isobutylxanthine co-treated with Indomethacin co-treated with bisphenol F] results in decreased expression of RAB29 mRNA (PMID 28628672)
- [INS protein co-treated with Dexamethasone co-treated with 1-Methyl-3-isobutylxanthine co-treated with Indomethacin co-treated with bisphenol F] results in decreased expression of RACK1 mRNA (PMID 28628672)
- [INS protein co-treated with Dexamethasone co-treated with 1-Methyl-3-isobutylxanthine co-treated with Indomethacin co-treated with bisphenol F] results in decreased expression of RAD51-AS1 mRNA (PMID 28628672)
- [INS protein co-treated with Dexamethasone co-treated with 1-Methyl-3-isobutylxanthine co-treated with Indomethacin co-treated with bisphenol F] results in decreased expression of RAI1 mRNA (PMID 28628672)
- [INS protein co-treated with Dexamethasone co-treated with 1-Methyl-3-isobutylxanthine co-treated with Indomethacin co-treated with bisphenol F] results in decreased expression of RAN mRNA (PMID 28628672)
- [INS protein co-treated with Dexamethasone co-treated with 1-Methyl-3-isobutylxanthine co-treated with Indomethacin co-treated with bisphenol F] results in decreased expression of RASA1 mRNA (PMID 28628672)
- [INS protein co-treated with Dexamethasone co-treated with 1-Methyl-3-isobutylxanthine co-treated with Indomethacin co-treated with bisphenol F] results in decreased expression of RERE mRNA (PMID 28628672)
- [INS protein co-treated with Dexamethasone co-treated with 1-Methyl-3-isobutylxanthine co-treated with Indomethacin co-treated with bisphenol F] results in decreased expression of RFT1 mRNA (PMID 28628672)
- [INS protein co-treated with Dexamethasone co-treated with 1-Methyl-3-isobutylxanthine co-treated with Indomethacin co-treated with bisphenol F] results in decreased expression of RHBDF1 mRNA (PMID 28628672)
- [INS protein co-treated with Dexamethasone co-treated with 1-Methyl-3-isobutylxanthine co-treated with Indomethacin co-treated with bisphenol F] results in decreased expression of RHOC mRNA (PMID 28628672)
- [INS protein co-treated with Dexamethasone co-treated with 1-Methyl-3-isobutylxanthine co-treated with Indomethacin co-treated with bisphenol F] results in decreased expression of RIC8A mRNA (PMID 28628672)
- [INS protein co-treated with Dexamethasone co-treated with 1-Methyl-3-isobutylxanthine co-treated with Indomethacin co-treated with bisphenol F] results in decreased expression of RILPL1 mRNA (PMID 28628672)
- [INS protein co-treated with Dexamethasone co-treated with 1-Methyl-3-isobutylxanthine co-treated with Indomethacin co-treated with bisphenol F] results in decreased expression of RNASEH1 mRNA (PMID 28628672)
- [INS protein co-treated with Dexamethasone co-treated with 1-Methyl-3-isobutylxanthine co-treated with Indomethacin co-treated with bisphenol F] results in decreased expression of RNF114 mRNA (PMID 28628672)
- [INS protein co-treated with Dexamethasone co-treated with 1-Methyl-3-isobutylxanthine co-treated with Indomethacin co-treated with bisphenol F] results in decreased expression of RNF115 mRNA (PMID 28628672)
- [INS protein co-treated with Dexamethasone co-treated with 1-Methyl-3-isobutylxanthine co-treated with Indomethacin co-treated with bisphenol F] results in decreased expression of RNF24 mRNA (PMID 28628672)
- [INS protein co-treated with Dexamethasone co-treated with 1-Methyl-3-isobutylxanthine co-treated with Indomethacin co-treated with bisphenol F] results in decreased expression of RNF31 mRNA (PMID 28628672)
- [INS protein co-treated with Dexamethasone co-treated with 1-Methyl-3-isobutylxanthine co-treated with Indomethacin co-treated with bisphenol F] results in decreased expression of RNH1 mRNA (PMID 28628672)
- [INS protein co-treated with Dexamethasone co-treated with 1-Methyl-3-isobutylxanthine co-treated with Indomethacin co-treated with bisphenol F] results in decreased expression of RPL10A mRNA (PMID 28628672)
- [INS protein co-treated with Dexamethasone co-treated with 1-Methyl-3-isobutylxanthine co-treated with Indomethacin co-treated with bisphenol F] results in decreased expression of RPL13A mRNA (PMID 28628672)
- [INS protein co-treated with Dexamethasone co-treated with 1-Methyl-3-isobutylxanthine co-treated with Indomethacin co-treated with bisphenol F] results in decreased expression of RPL13 mRNA (PMID 28628672)
- [INS protein co-treated with Dexamethasone co-treated with 1-Methyl-3-isobutylxanthine co-treated with Indomethacin co-treated with bisphenol F] results in decreased expression of RPL17 mRNA (PMID 28628672)
- [INS protein co-treated with Dexamethasone co-treated with 1-Methyl-3-isobutylxanthine co-treated with Indomethacin co-treated with bisphenol F] results in decreased expression of RPL17P33 mRNA (PMID 28628672)
- [INS protein co-treated with Dexamethasone co-treated with 1-Methyl-3-isobutylxanthine co-treated with Indomethacin co-treated with bisphenol F] results in decreased expression of RPL19 mRNA (PMID 28628672)
- [INS protein co-treated with Dexamethasone co-treated with 1-Methyl-3-isobutylxanthine co-treated with Indomethacin co-treated with bisphenol F] results in decreased expression of RPL23AP32 mRNA (PMID 28628672)
- [INS protein co-treated with Dexamethasone co-treated with 1-Methyl-3-isobutylxanthine co-treated with Indomethacin co-treated with bisphenol F] results in decreased expression of RPL26P11 mRNA (PMID 28628672)
- [INS protein co-treated with Dexamethasone co-treated with 1-Methyl-3-isobutylxanthine co-treated with Indomethacin co-treated with bisphenol F] results in decreased expression of RPL32 mRNA (PMID 28628672)
- [INS protein co-treated with Dexamethasone co-treated with 1-Methyl-3-isobutylxanthine co-treated with Indomethacin co-treated with bisphenol F] results in decreased expression of RPLP2 mRNA (PMID 28628672)
- [INS protein co-treated with Dexamethasone co-treated with 1-Methyl-3-isobutylxanthine co-treated with Indomethacin co-treated with bisphenol F] results in decreased expression of RPS10 mRNA (PMID 28628672)
- [INS protein co-treated with Dexamethasone co-treated with 1-Methyl-3-isobutylxanthine co-treated with Indomethacin co-treated with bisphenol F] results in decreased expression of RPS18 mRNA (PMID 28628672)
- [INS protein co-treated with Dexamethasone co-treated with 1-Methyl-3-isobutylxanthine co-treated with Indomethacin co-treated with bisphenol F] results in decreased expression of RPS27 mRNA (PMID 28628672)
- [INS protein co-treated with Dexamethasone co-treated with 1-Methyl-3-isobutylxanthine co-treated with Indomethacin co-treated with bisphenol F] results in decreased expression of RPS2P18 mRNA (PMID 28628672)
- [INS protein co-treated with Dexamethasone co-treated with 1-Methyl-3-isobutylxanthine co-treated with Indomethacin co-treated with bisphenol F] results in decreased expression of RPS2P32 mRNA (PMID 28628672)
- [INS protein co-treated with Dexamethasone co-treated with 1-Methyl-3-isobutylxanthine co-treated with Indomethacin co-treated with bisphenol F] results in decreased expression of RPS3 mRNA (PMID 28628672)
- [INS protein co-treated with Dexamethasone co-treated with 1-Methyl-3-isobutylxanthine co-treated with Indomethacin co-treated with bisphenol F] results in decreased expression of RPS3P6 mRNA (PMID 28628672)
- [INS protein co-treated with Dexamethasone co-treated with 1-Methyl-3-isobutylxanthine co-treated with Indomethacin co-treated with bisphenol F] results in decreased expression of RPS6 mRNA (PMID 28628672)
- [INS protein co-treated with Dexamethasone co-treated with 1-Methyl-3-isobutylxanthine co-treated with Indomethacin co-treated with bisphenol F] results in decreased expression of RPSAP30 mRNA (PMID 28628672)
- [INS protein co-treated with Dexamethasone co-treated with 1-Methyl-3-isobutylxanthine co-treated with Indomethacin co-treated with bisphenol F] results in decreased expression of RPSAP47 mRNA (PMID 28628672)
- [INS protein co-treated with Dexamethasone co-treated with 1-Methyl-3-isobutylxanthine co-treated with Indomethacin co-treated with bisphenol F] results in decreased expression of RPSAP52 mRNA (PMID 28628672)
- [INS protein co-treated with Dexamethasone co-treated with 1-Methyl-3-isobutylxanthine co-treated with Indomethacin co-treated with bisphenol F] results in decreased expression of RRAGC mRNA (PMID 28628672)
- [INS protein co-treated with Dexamethasone co-treated with 1-Methyl-3-isobutylxanthine co-treated with Indomethacin co-treated with bisphenol F] results in decreased expression of RRBP1 mRNA (PMID 28628672)
- [INS protein co-treated with Dexamethasone co-treated with 1-Methyl-3-isobutylxanthine co-treated with Indomethacin co-treated with bisphenol F] results in decreased expression of RRP12 mRNA (PMID 28628672)
- [INS protein co-treated with Dexamethasone co-treated with 1-Methyl-3-isobutylxanthine co-treated with Indomethacin co-treated with bisphenol F] results in decreased expression of RTCB mRNA (PMID 28628672)
- [INS protein co-treated with Dexamethasone co-treated with 1-Methyl-3-isobutylxanthine co-treated with Indomethacin co-treated with bisphenol F] results in decreased expression of S100B mRNA (PMID 28628672)
- [INS protein co-treated with Dexamethasone co-treated with 1-Methyl-3-isobutylxanthine co-treated with Indomethacin co-treated with bisphenol F] results in decreased expression of SACM1L mRNA (PMID 28628672)
- [INS protein co-treated with Dexamethasone co-treated with 1-Methyl-3-isobutylxanthine co-treated with Indomethacin co-treated with bisphenol F] results in decreased expression of SAT2 mRNA (PMID 28628672)
- [INS protein co-treated with Dexamethasone co-treated with 1-Methyl-3-isobutylxanthine co-treated with Indomethacin co-treated with bisphenol F] results in decreased expression of SCMH1 mRNA (PMID 28628672)
- [INS protein co-treated with Dexamethasone co-treated with 1-Methyl-3-isobutylxanthine co-treated with Indomethacin co-treated with bisphenol F] results in decreased expression of SCML1 mRNA (PMID 28628672)
- [INS protein co-treated with Dexamethasone co-treated with 1-Methyl-3-isobutylxanthine co-treated with Indomethacin co-treated with bisphenol F] results in decreased expression of SCN8A mRNA (PMID 28628672)
- [INS protein co-treated with Dexamethasone co-treated with 1-Methyl-3-isobutylxanthine co-treated with Indomethacin co-treated with bisphenol F] results in decreased expression of SCOC mRNA (PMID 28628672)
- [INS protein co-treated with Dexamethasone co-treated with 1-Methyl-3-isobutylxanthine co-treated with Indomethacin co-treated with bisphenol F] results in decreased expression of SCRIB mRNA (PMID 28628672)
- [INS protein co-treated with Dexamethasone co-treated with 1-Methyl-3-isobutylxanthine co-treated with Indomethacin co-treated with bisphenol F] results in decreased expression of SCYL1 mRNA (PMID 28628672)
- [INS protein co-treated with Dexamethasone co-treated with 1-Methyl-3-isobutylxanthine co-treated with Indomethacin co-treated with bisphenol F] results in decreased expression of SDHA mRNA (PMID 28628672)
- [INS protein co-treated with Dexamethasone co-treated with 1-Methyl-3-isobutylxanthine co-treated with Indomethacin co-treated with bisphenol F] results in decreased expression of SDHD mRNA (PMID 28628672)
- [INS protein co-treated with Dexamethasone co-treated with 1-Methyl-3-isobutylxanthine co-treated with Indomethacin co-treated with bisphenol F] results in decreased expression of SEC16A mRNA (PMID 28628672)
- [INS protein co-treated with Dexamethasone co-treated with 1-Methyl-3-isobutylxanthine co-treated with Indomethacin co-treated with bisphenol F] results in decreased expression of SEC16B mRNA (PMID 28628672)
- [INS protein co-treated with Dexamethasone co-treated with 1-Methyl-3-isobutylxanthine co-treated with Indomethacin co-treated with bisphenol F] results in decreased expression of SEC23B mRNA (PMID 28628672)
- [INS protein co-treated with Dexamethasone co-treated with 1-Methyl-3-isobutylxanthine co-treated with Indomethacin co-treated with bisphenol F] results in decreased expression of SEPTIN9 mRNA (PMID 28628672)
- [INS protein co-treated with Dexamethasone co-treated with 1-Methyl-3-isobutylxanthine co-treated with Indomethacin co-treated with bisphenol F] results in decreased expression of SEPW1 mRNA (PMID 28628672)
- [INS protein co-treated with Dexamethasone co-treated with 1-Methyl-3-isobutylxanthine co-treated with Indomethacin co-treated with bisphenol F] results in decreased expression of SERINC2 mRNA (PMID 28628672)
- [INS protein co-treated with Dexamethasone co-treated with 1-Methyl-3-isobutylxanthine co-treated with Indomethacin co-treated with bisphenol F] results in decreased expression of SERPINE1 mRNA (PMID 28628672)
- [INS protein co-treated with Dexamethasone co-treated with 1-Methyl-3-isobutylxanthine co-treated with Indomethacin co-treated with bisphenol F] results in decreased expression of SETD1B mRNA (PMID 28628672)
- [INS protein co-treated with Dexamethasone co-treated with 1-Methyl-3-isobutylxanthine co-treated with Indomethacin co-treated with bisphenol F] results in decreased expression of SETD2 mRNA (PMID 28628672)
- [INS protein co-treated with Dexamethasone co-treated with 1-Methyl-3-isobutylxanthine co-treated with Indomethacin co-treated with bisphenol F] results in decreased expression of SETD3 mRNA (PMID 28628672)
- [INS protein co-treated with Dexamethasone co-treated with 1-Methyl-3-isobutylxanthine co-treated with Indomethacin co-treated with bisphenol F] results in decreased expression of SETD4 mRNA (PMID 28628672)
- [INS protein co-treated with Dexamethasone co-treated with 1-Methyl-3-isobutylxanthine co-treated with Indomethacin co-treated with bisphenol F] results in decreased expression of SETD5 mRNA (PMID 28628672)
- [INS protein co-treated with Dexamethasone co-treated with 1-Methyl-3-isobutylxanthine co-treated with Indomethacin co-treated with bisphenol F] results in decreased expression of SET mRNA (PMID 28628672)
- [INS protein co-treated with Dexamethasone co-treated with 1-Methyl-3-isobutylxanthine co-treated with Indomethacin co-treated with bisphenol F] results in decreased expression of SH2B3 mRNA (PMID 28628672)
- [INS protein co-treated with Dexamethasone co-treated with 1-Methyl-3-isobutylxanthine co-treated with Indomethacin co-treated with bisphenol F] results in decreased expression of SH3BP5 mRNA (PMID 28628672)
- [INS protein co-treated with Dexamethasone co-treated with 1-Methyl-3-isobutylxanthine co-treated with Indomethacin co-treated with bisphenol F] results in decreased expression of SH3KBP1 mRNA (PMID 28628672)
- [INS protein co-treated with Dexamethasone co-treated with 1-Methyl-3-isobutylxanthine co-treated with Indomethacin co-treated with bisphenol F] results in decreased expression of SKIC2 mRNA (PMID 28628672)
- [INS protein co-treated with Dexamethasone co-treated with 1-Methyl-3-isobutylxanthine co-treated with Indomethacin co-treated with bisphenol F] results in decreased expression of SLC16A12 mRNA (PMID 28628672)
- [INS protein co-treated with Dexamethasone co-treated with 1-Methyl-3-isobutylxanthine co-treated with Indomethacin co-treated with bisphenol F] results in decreased expression of SLC25A5P7 mRNA (PMID 28628672)
- [INS protein co-treated with Dexamethasone co-treated with 1-Methyl-3-isobutylxanthine co-treated with Indomethacin co-treated with bisphenol F] results in decreased expression of SLC26A6 mRNA (PMID 28628672)
- [INS protein co-treated with Dexamethasone co-treated with 1-Methyl-3-isobutylxanthine co-treated with Indomethacin co-treated with bisphenol F] results in decreased expression of SLC35E1 mRNA (PMID 28628672)
- [INS protein co-treated with Dexamethasone co-treated with 1-Methyl-3-isobutylxanthine co-treated with Indomethacin co-treated with bisphenol F] results in decreased expression of SLC35E2B mRNA (PMID 28628672)
- [INS protein co-treated with Dexamethasone co-treated with 1-Methyl-3-isobutylxanthine co-treated with Indomethacin co-treated with bisphenol F] results in decreased expression of SLC35E4 mRNA (PMID 28628672)
- [INS protein co-treated with Dexamethasone co-treated with 1-Methyl-3-isobutylxanthine co-treated with Indomethacin co-treated with bisphenol F] results in decreased expression of SLC3A2 mRNA (PMID 28628672)
- [INS protein co-treated with Dexamethasone co-treated with 1-Methyl-3-isobutylxanthine co-treated with Indomethacin co-treated with bisphenol F] results in decreased expression of SLC4A7 mRNA (PMID 28628672)
- [INS protein co-treated with Dexamethasone co-treated with 1-Methyl-3-isobutylxanthine co-treated with Indomethacin co-treated with bisphenol F] results in decreased expression of SLX1A mRNA (PMID 28628672)
- [INS protein co-treated with Dexamethasone co-treated with 1-Methyl-3-isobutylxanthine co-treated with Indomethacin co-treated with bisphenol F] results in decreased expression of SLX4 mRNA (PMID 28628672)
- [INS protein co-treated with Dexamethasone co-treated with 1-Methyl-3-isobutylxanthine co-treated with Indomethacin co-treated with bisphenol F] results in decreased expression of SMG1 mRNA (PMID 28628672)
- [INS protein co-treated with Dexamethasone co-treated with 1-Methyl-3-isobutylxanthine co-treated with Indomethacin co-treated with bisphenol F] results in decreased expression of SMIM30 mRNA (PMID 28628672)
- [INS protein co-treated with Dexamethasone co-treated with 1-Methyl-3-isobutylxanthine co-treated with Indomethacin co-treated with bisphenol F] results in decreased expression of SNAPC3 mRNA (PMID 28628672)
- [INS protein co-treated with Dexamethasone co-treated with 1-Methyl-3-isobutylxanthine co-treated with Indomethacin co-treated with bisphenol F] results in decreased expression of SOBP mRNA (PMID 28628672)
- [INS protein co-treated with Dexamethasone co-treated with 1-Methyl-3-isobutylxanthine co-treated with Indomethacin co-treated with bisphenol F] results in decreased expression of SORD mRNA (PMID 28628672)
- [INS protein co-treated with Dexamethasone co-treated with 1-Methyl-3-isobutylxanthine co-treated with Indomethacin co-treated with bisphenol F] results in decreased expression of SPDYE21 mRNA (PMID 28628672)
- [INS protein co-treated with Dexamethasone co-treated with 1-Methyl-3-isobutylxanthine co-treated with Indomethacin co-treated with bisphenol F] results in decreased expression of SPG7 mRNA (PMID 28628672)
- [INS protein co-treated with Dexamethasone co-treated with 1-Methyl-3-isobutylxanthine co-treated with Indomethacin co-treated with bisphenol F] results in decreased expression of SPIN1 mRNA (PMID 28628672)
- [INS protein co-treated with Dexamethasone co-treated with 1-Methyl-3-isobutylxanthine co-treated with Indomethacin co-treated with bisphenol F] results in decreased expression of SPNS1 mRNA (PMID 28628672)
- [INS protein co-treated with Dexamethasone co-treated with 1-Methyl-3-isobutylxanthine co-treated with Indomethacin co-treated with bisphenol F] results in decreased expression of SPPL3 mRNA (PMID 28628672)
- [INS protein co-treated with Dexamethasone co-treated with 1-Methyl-3-isobutylxanthine co-treated with Indomethacin co-treated with bisphenol F] results in decreased expression of SPRY4 mRNA (PMID 28628672)
- [INS protein co-treated with Dexamethasone co-treated with 1-Methyl-3-isobutylxanthine co-treated with Indomethacin co-treated with bisphenol F] results in decreased expression of SRP9 mRNA (PMID 28628672)
- [INS protein co-treated with Dexamethasone co-treated with 1-Methyl-3-isobutylxanthine co-treated with Indomethacin co-treated with bisphenol F] results in decreased expression of SRSF11 mRNA (PMID 28628672)
- [INS protein co-treated with Dexamethasone co-treated with 1-Methyl-3-isobutylxanthine co-treated with Indomethacin co-treated with bisphenol F] results in decreased expression of SRXN1 mRNA (PMID 28628672)
- [INS protein co-treated with Dexamethasone co-treated with 1-Methyl-3-isobutylxanthine co-treated with Indomethacin co-treated with bisphenol F] results in decreased expression of STIP1 mRNA (PMID 28628672)
- [INS protein co-treated with Dexamethasone co-treated with 1-Methyl-3-isobutylxanthine co-treated with Indomethacin co-treated with bisphenol F] results in decreased expression of STK38 mRNA (PMID 28628672)
- [INS protein co-treated with Dexamethasone co-treated with 1-Methyl-3-isobutylxanthine co-treated with Indomethacin co-treated with bisphenol F] results in decreased expression of STX4 mRNA (PMID 28628672)
- [INS protein co-treated with Dexamethasone co-treated with 1-Methyl-3-isobutylxanthine co-treated with Indomethacin co-treated with bisphenol F] results in decreased expression of STXBP4 mRNA (PMID 28628672)
- [INS protein co-treated with Dexamethasone co-treated with 1-Methyl-3-isobutylxanthine co-treated with Indomethacin co-treated with bisphenol F] results in decreased expression of SUGP2 mRNA (PMID 28628672)
- [INS protein co-treated with Dexamethasone co-treated with 1-Methyl-3-isobutylxanthine co-treated with Indomethacin co-treated with bisphenol F] results in decreased expression of SVEP1 mRNA (PMID 28628672)
- [INS protein co-treated with Dexamethasone co-treated with 1-Methyl-3-isobutylxanthine co-treated with Indomethacin co-treated with bisphenol F] results in decreased expression of TARBP2 mRNA (PMID 28628672)
- [INS protein co-treated with Dexamethasone co-treated with 1-Methyl-3-isobutylxanthine co-treated with Indomethacin co-treated with bisphenol F] results in decreased expression of TBCD mRNA (PMID 28628672)
- [INS protein co-treated with Dexamethasone co-treated with 1-Methyl-3-isobutylxanthine co-treated with Indomethacin co-treated with bisphenol F] results in decreased expression of TCF25 mRNA (PMID 28628672)
- [INS protein co-treated with Dexamethasone co-treated with 1-Methyl-3-isobutylxanthine co-treated with Indomethacin co-treated with bisphenol F] results in decreased expression of TFPI2 mRNA (PMID 28628672)
- [INS protein co-treated with Dexamethasone co-treated with 1-Methyl-3-isobutylxanthine co-treated with Indomethacin co-treated with bisphenol F] results in decreased expression of THAP11 mRNA (PMID 28628672)
- [INS protein co-treated with Dexamethasone co-treated with 1-Methyl-3-isobutylxanthine co-treated with Indomethacin co-treated with bisphenol F] results in decreased expression of THBS3 mRNA (PMID 28628672)
- [INS protein co-treated with Dexamethasone co-treated with 1-Methyl-3-isobutylxanthine co-treated with Indomethacin co-treated with bisphenol F] results in decreased expression of THOC5 mRNA (PMID 28628672)
- [INS protein co-treated with Dexamethasone co-treated with 1-Methyl-3-isobutylxanthine co-treated with Indomethacin co-treated with bisphenol F] results in decreased expression of THOP1 mRNA (PMID 28628672)
- [INS protein co-treated with Dexamethasone co-treated with 1-Methyl-3-isobutylxanthine co-treated with Indomethacin co-treated with bisphenol F] results in decreased expression of TLN1 mRNA (PMID 28628672)
- [INS protein co-treated with Dexamethasone co-treated with 1-Methyl-3-isobutylxanthine co-treated with Indomethacin co-treated with bisphenol F] results in decreased expression of TMEM171 mRNA (PMID 28628672)
- [INS protein co-treated with Dexamethasone co-treated with 1-Methyl-3-isobutylxanthine co-treated with Indomethacin co-treated with bisphenol F] results in decreased expression of TMEM230 mRNA (PMID 28628672)
- [INS protein co-treated with Dexamethasone co-treated with 1-Methyl-3-isobutylxanthine co-treated with Indomethacin co-treated with bisphenol F] results in decreased expression of TMEM254 mRNA (PMID 28628672)
- [INS protein co-treated with Dexamethasone co-treated with 1-Methyl-3-isobutylxanthine co-treated with Indomethacin co-treated with bisphenol F] results in decreased expression of TMEM50A mRNA (PMID 28628672)
- [INS protein co-treated with Dexamethasone co-treated with 1-Methyl-3-isobutylxanthine co-treated with Indomethacin co-treated with bisphenol F] results in decreased expression of TMTC4 mRNA (PMID 28628672)
- [INS protein co-treated with Dexamethasone co-treated with 1-Methyl-3-isobutylxanthine co-treated with Indomethacin co-treated with bisphenol F] results in decreased expression of TNFRSF10B mRNA (PMID 28628672)
- [INS protein co-treated with Dexamethasone co-treated with 1-Methyl-3-isobutylxanthine co-treated with Indomethacin co-treated with bisphenol F] results in decreased expression of TNIP2 mRNA (PMID 28628672)
- [INS protein co-treated with Dexamethasone co-treated with 1-Methyl-3-isobutylxanthine co-treated with Indomethacin co-treated with bisphenol F] results in decreased expression of TNXB mRNA (PMID 28628672)
- [INS protein co-treated with Dexamethasone co-treated with 1-Methyl-3-isobutylxanthine co-treated with Indomethacin co-treated with bisphenol F] results in decreased expression of TP53BP1 mRNA (PMID 28628672)
- [INS protein co-treated with Dexamethasone co-treated with 1-Methyl-3-isobutylxanthine co-treated with Indomethacin co-treated with bisphenol F] results in decreased expression of TPCN1 mRNA (PMID 28628672)
- [INS protein co-treated with Dexamethasone co-treated with 1-Methyl-3-isobutylxanthine co-treated with Indomethacin co-treated with bisphenol F] results in decreased expression of TPD52L2 mRNA (PMID 28628672)
- [INS protein co-treated with Dexamethasone co-treated with 1-Methyl-3-isobutylxanthine co-treated with Indomethacin co-treated with bisphenol F] results in decreased expression of TPM3 mRNA (PMID 28628672)
